Synergistic interactions between complement and TLRs
New Insights into the Immune Functions of Complement. Edimara S. Reis, et al. Nat Rev Immunol. ;19(8):503-516. PMC6667284, F2

Complement and TLRs are co-activated in response to microbial infection. Certain microbe-associated molecular patterns (MAMPs), e.g., zymosan, LPS, and CpG (agonists of TLR2, TLR4, and TLR9, respectively) can activate both TLRs and complement. Complement anaphylatoxin receptor signaling stimulated by C3a or C5a synergizes with TLR-MyD88 signaling, induced either by MAMPs or endogenous danger-associated molecular patterns (DAMPs; e.g., biglycan, hyaluronan fragments, and heparan sulfate fragments). This synergy leads to enhanced activation of MAPKs and transcription factors, such as NF-κB and AP-1, resulting in upregulated expression of proinflammatory cytokines and co-stimulatory molecules. TLR activation can also upregulate the expression of complement proteins via a TRIF pathway (induced by TLR3 or TLR4 signaling), thereby generating a feed-forward loop that further amplifies inflammatory responses.

Candidate Homo sapiens genes, from OCR of the figure and alias matching: C3, C3AR1, C5AR1, MYD88, FOS, FOSB, FOSL2, JUN, JUNB, FOSL1, JUND, NFKB1, NFKB2, REL, RELA, RELB
